MNXR202300: reaction in the MetaNetX namespace

Reaction: UDP (MNXM1102128) + erinacine Q (MNXM1378771) + H(+) (MNXM1) = UDP-alpha-D-xylose (MNXM1363954) + 11-O-acetylcyathatriol (MNXM1378768)
Mass and charge balanced.
Compounds:
- UDP (MNXM1102128; chebi:58223), C9H11N2O12P2, charge -3, SMILES O=C1C=CN([C@@H]2O[C@H](COP(=O)([O-])OP(=O)([O-])[O-])[C@@H](O)[C@H]2O)C(=O)N1
- erinacine Q (MNXM1378771; chebi:194357), C27H42O8, charge 0, SMILES CC(=O)O[C@@H]1C[C@@H]2C3=C(C(C)C)CC[C@]3(C)CC[C@@]2(C)[C@@H](O[C@@H]2OC[C@@H](O)[C@H](O)[C@H]2O)C=C1CO
- H(+) (MNXM1; mnx:PROTON), H, charge 1, SMILES [H+]
- UDP-alpha-D-xylose (MNXM1363954; chebi:57632), C14H20N2O16P2, charge -2, SMILES O=C1C=CN([C@@H]2O[C@H](COP(=O)([O-])OP(=O)([O-])O[C@H]3OC[C@@H](O)[C@H](O)[C@H]3O)[C@@H](O)[C@H]2O)C(=O)N1
- 11-O-acetylcyathatriol (MNXM1378768; chebi:194354), C22H34O4, charge 0, SMILES CC(=O)O[C@@H]1C[C@@H]2C3=C(C(C)C)CC[C@]3(C)CC[C@@]2(C)[C@@H](O)C=C1CO
EC numbers: 2.4.1.M85

The same reaction in each source database:
- MetaCyc RXN-23536: UDP-alpha-D-xylose + 11-O-acetylcyathatriol => erinacine Q + UDP + H+
- Rhea 75583: 11-O-acetylcyathatriol + UDP-alpha-D-xylose = erinacine Q + UDP + H(+)
